Transcriptomic and metabolomic characterization of post-hatch metabolic reprogramming during hepatic development in the chicken
Transcriptomic and metabolomic characterization of post-hatch metabolic reprogramming during hepatic development in the chicken. Heidi A. Van Every, et al. BMC Genomics. 2021;22:380. PMC8147372, F9

Summary of metabolic reprogramming at D20, in terms of core metabolic pathway regions and biological processes that are upregulated or important. Upregulated components are in color, downregulated components are greyed out. Note: Some arrows represent pathways involving multiple steps
